Curated chemical-gene interactions, Comparative Toxicogenomics Database
Organism: Gallus gallus

The compound results in increased expression of mRNA:
- FSHB, GNRH1 (PMID 24706974)

Effects on cell and tissue processes:
- the compound affects eggshell formation, in Egg Shell (PMID 24706974)

Compound: Manganese Compounds (MeSH D017895)
